# SMPD4
Organism: Homo sapiens
Identifier: Q9NXE4
Protein name: Sphingomyelin phosphodiesterase 4

Regulation collected from pathway and interaction resources:
1. Binding partners, no direction known: EXOSC4 [HPRD, SPIKE; PMID 15231747]

Intercellular roles and location: intracellular, plasma membrane, receptor, transmembrane, transmembrane predicted